Wnt signaling
Control of Adult Neurogenesis by Short-Range Morphogenic-Signaling Molecules. Youngshik Choe, et al. Cold Spring Harb Perspect Biol. 2016 Mar;8(3):a018887. PMC4772099, F2

Wnt. WNT7A promotes proliferation of adult neural stem cells (NSCs) via the canonical β catenin-dependent pathway. TLX induces the transcription of Wnt7a gene and regulates NSCs through an autocrine-signaling loop. In addition, niche astroglia secretes WNT7A, which enhances symmetric self-renewing divisions of adult NSCs through noncanonical signaling. A, Niche astrocyte; NSC*, activated NSC; TAP, transient amplifying progenitor.

Text mining of the figure suggests these Homo sapiens genes: WNT1, WNT2, WNT2B, WNT3, WNT3A, WNT4, WNT6, WNT7A, WNT7B, WNT8A, WNT8B, WNT9A, WNT9B, WNT10A, WNT10B, WNT11, WNT16, WNT5A, WNT5B, DCDC2, CD46, NR2E1, FLNB, USO1, NXF1, SEC14L2, TAP1, TAP2, ABCB9
